BCAR1 (Homo sapiens): relations recorded in Comparative Toxicogenomics Database
Pathway Commons computed the links between genes from records about chemicals. Many just mean that two genes share a chemical or a treatment in the cited papers.

BCAR1 changes the state of JUN [PMID 12902192].
BCAR1 controls expression of BCL2.
BCAR1 has its expression controlled by PPARA [PMID 19710929].
BCAR1 has its state changed by ABCC1 [PMID 12018890, 23052202, 26598702]; AQP9 [PMID 15336539, 16968895, 19100828, 23563754, 25953102, 26598702]; CSF3 [PMID 22940758, 26598702]; SLC2A1 [PMID 17064664, 26598702].
BCAR1 is affected by 17beta-estradiol [PMID 31646340]; 2,2',4,4',5,5'-hexachlorobiphenyl [PMID 20638727]; 2-methylcholine [PMID 21179406]; 4,4'-sulfonyldiphenol [PMID 31601247]; Aflatoxin B2 alpha [PMID 30157460]; Arsenic [PMID 25304211, 32525701]; Arsenic Trioxide [PMID 26598702]; Atropine [PMID 10537051]; FR900359 [PMID 37730182]; ML-7 [PMID 18718759]; N(alpha)-methyl-L-tryptophan [PMID 31054353]; aflatoxin B1 [PMID 27153756, 30157460]; aristolochic acid A [PMID 33212167]; arsenite(3-) [PMID 31646340]; azathioprine [PMID 22623647]; benzatropine [PMID 34122009]; benzo[a]pyrene [PMID 22316170, 30157460]; benzo[e]pyrene [PMID 30157460]; bisphenol A [PMID 30903817]; blebbistatin [PMID 18718759]; butan-1-ol [PMID 29432896]; cadmium atom [PMID 31646340, 35301059]; caffeine [PMID 35688186]; celecoxib [PMID 16353145]; clozapine [PMID 34122009].
BCAR1 is affected by copper(II) sulfate [PMID 19549813]; cyclosporin A [PMID 25562108]; cyproconazole [PMID 26238599]; diazinon [PMID 22964155]; doxorubicin [PMID 29803840]; fulvestrant [PMID 31601247, 31646340]; hydrogen peroxide [PMID 20044591]; methapyrilene [PMID 30157460]; methylmercury chloride [PMID 23103053, 28001369]; oxotremorine M [PMID 10537051]; phenethyl caffeate [PMID 10741720]; phenobarbital [PMID 19159669]; phenylarsine oxide [PMID 10537051]; pirinixic acid [PMID 19710929]; quercetin [PMID 21632981]; reactive oxygen species [PMID 11213483]; sulindac sulfide [PMID 10741720]; tamoxifen [PMID 19330798]; tetrahydropalmatine [PMID 20109541]; urethane [PMID 28818685]; valproic acid [PMID 29154799]; wortmannin [PMID 10537051].